Mechanisms by which Nrf2 regulates bone homeostasis
Imbalance of Bone Homeostasis Caused by Nrf2 Deficiency Leads to Bone Loss in OVX Rats. Pan Sun, et al. Stem Cells Int. 2025;2025(NA). PMC12411055, F7

Mechanisms by which Nrf2 regulates bone homeostasis.Under oxidative stress, Nrf2 pathway activation promotes the expression of antioxidant enzymes that scavenge ROS. This process promotes osteoblast-mediated bone formation, inhibits osteoclast differentiation and bone resorption, and restores bone homeostasis
